Transcription factor: PA2G4 (proliferation-associated 2G4)
Species: Homo sapiens
Database: OmniPath curated transcription factor targets

Targets, with the resources that list them (4):
- AGR2 (anterior gradient 2, protein disulphide isomerase family member): CollecTRI, DoRothEA, TRRUST; PMID 20048076
- AR (androgen receptor): CollecTRI, DoRothEA, TRRUST; PMID 20159994
- E2F1 (E2F transcription factor 1): CollecTRI, DoRothEA, TRRUST; PMID 16254079, 17786317
- KLK3 (kallikrein related peptidase 3): CollecTRI, DoRothEA, SIGNOR, TRRUST; PMID 16254079
